Candidate Homo sapiens genes, from OCR of the figure and alias matching: TRAF2, ULK1, ATG13, ATG101, UVRAG, ATG12, ATG5, ATF6, ATF4, DAPK1

Caption: ER stress-mediated autophagy and the possible mechanisms. ER stress can induce autophagy through the IRE1α, PERK, and ATF6 signaling pathways. IRE1 forms a complex with TRAF-2, which subsequently binds to ASK1, leading to the phosphorylation of JNK and the promotion of Bcl-2 activation, thereby activating autophagy. sXBP1 also triggers transcriptional activation of Beclin-1. The activated PERK induces autophagy through ATF4-driven transcriptional regulation of Atg12, whereas ATF4-mediated CHOP activation transcriptionally induces Atg5 expression. Atg5, Atg12, and Atg16L form the Atg5-Atg12-Atg16L complex, which is involved in the elongation process. ATF6 indirectly regulates autophagy through CHOP; it upregulates the expression of DAPK1, which phosphorylates Beclin-1 and mediates autophagy initiation. ER-phagy is initiated to remove damaged ER organelles. ER-phagy receptors on the ER membrane mediate the interaction between LC3 and its target ER sites through the LC3-interacting region (LIR)
Paper: Understanding the impact of ER stress on lung physiology. Zhiling Fu, et al. Front Cell Dev Biol. 2024;12(NA). PMC11688383, F5
Pathway figure: ER stress-mediated autophagy and the possible mechanisms
